Pathway figure: Sensory neuronimmune crosstalk in the skin and lung
Paper: Skin-lung axis in the atopic march: The immune link from skin to lungs. Ming Zhu, et al. Chin Med J Pulm Crit Care Med. 2025 Dec;3(4). PMC12805404, F6
Possible Homo sapiens genes, matched automatically to the figure's text: TRPV1, NMUR1, NMU, TACR1, JAK1
Possible Mus musculus genes, matched automatically to the figure's text: Trpv1, Mrgprb2, Mrgpra1, Nmur1, Nmu, Tacr1, Jak1

Caption: Sensory neuronimmune crosstalk in the skin and lung. In the skin, TRPV1⁺ sensory neurons release SP, which drives mast cell degranulation and primes Th2 cells via CD301b⁺ dendritic cells. In the lung, sensory neurons rapidly activate ILC2s through NMU signaling. They also promote humoral immunity by inducing SP-mediated IgE class switching in B cells. Concurrently, FcεRI⁺ vagal nociceptors enhance Th2 cytokine responses upon detecting IgE–allergen complexes. Furthermore, lung-innervating neurons can suppress excessive type 2 inflammation via the JAK1–CGRPβ pathway, highlighting the bidirectional regulation by sensory nerves in atopic disease. CGRPβ: Calcitonin gene-related peptide β; DCs: Dendritic cells; FcεRI: Fc epsilon receptor I; JAK1: Janus kinase 1; IgE: Immunoglobulin E; IL-5: Interleukin-5; IL-13: Interleukin-13; ILC2: Type 2 innate lymphoid cell; MRGPRA1: Mas-related G protein-coupled receptor A1; MRGPRB2: Mas-related G protein-coupled receptor B2; Nav1.8: Voltage-gated sodium channel 1.8; NMU: Neuromedin-U; NMUR1: Neuromedin-U receptor 1; SP: Substance P; Tacr1: Tachykinin receptor 1; Th2: T helper 2 cell; TRPV1: Transient receptor potential vanilloid 1. This figure was created with BioRender.com
